Fabp1 mouse PMID:23238934
GO-CAM causal activity model. Organism: Mus musculus.
Gene products: Fabp1, Ppara

Activities:
1. activity of Fabp1 [mutant phenotype: PMID 23238934]
   is causally upstream of or within step 2 (gene expression) [mutant phenotype: PMID 23238934]

2. gene expression
   input: Fabp1 [PMID 23238934]; Ppara [PMID 23238934]
   occurs in: hepatocyte [PMID 23238934]

3. activity of Fabp1 [mutant phenotype: PMID 23238934]
   is causally upstream of or within step 4 (fatty acid beta-oxidation) [mutant phenotype: PMID 23238934]

4. fatty acid beta-oxidation
   occurs in: hepatocyte [PMID 23238934]

5. activity of Ppara [direct assay: PMID 23238934]
   is causally upstream of or within step 6 (response to glucose) [direct assay: PMID 23238934]

6. response to glucose
   occurs in: hepatocyte [PMID 23238934]

7. activity of Ppara [mutant phenotype: PMID 23238934]
   is causally upstream of or within step 8 (gene expression) [mutant phenotype: PMID 23238934]

8. gene expression
   occurs in: hepatocyte [PMID 23238934]

9. activity of Fabp1 [mutant phenotype: PMID 23238934]
   is causally upstream of or within step 10 (response to fatty acid) [mutant phenotype: PMID 23238934]

10. response to fatty acid
   input: unsaturated fatty acid [PMID 23238934]
   occurs in: hepatocyte [PMID 23238934]

11. activity of Ppara [mutant phenotype: PMID 23238934]
   is causally upstream of or within step 12 (response to fatty acid) [mutant phenotype: PMID 23238934]

12. response to fatty acid
   input: unsaturated fatty acid [PMID 23238934]
   occurs in: hepatocyte [PMID 23238934]

13. activity of Fabp1 [direct assay: PMID 23238934]
   is causally upstream of or within step 14 (response to fatty acid) [direct assay: PMID 23238934]

14. response to fatty acid
   input: unsaturated fatty acid [PMID 23238934]
   occurs in: nucleus [PMID 23238934]